Curated chemical-gene interactions, Comparative Toxicogenomics Database
Organism: Anopheles gambiae

The compound results in decreased activity of protein:
- ACE1 (PMID 19607916)

Interactions in context:
- ACE1 protein results in increased metabolism of the compound (PMID 19607916)

Compound: acetylthiocholine iodide (MeSH C543539)
